Novel treatment strategies for KRAS-mutated PDAC
Treatment of KRAS-Mutated Pancreatic Cancer: New Hope for the Patients?. Kamila Krupa, et al. Cancers (Basel). 2025 Aug;17(15). PMC12346701, F4

Novel treatment strategies for KRAS-mutated PDAC. Specific mutation-targeted strategies are currently being investigated, including selective inhibitors for KRAS G12C (sotorasib, adagrasib), KRAS G12D (MRTX1133, HRS-4642, PROTACs) and KRAS G12V (ternary complex formation with cyclophilin A, KRAS G12V and KRAS-inhibitor). Pan-RAS inhibitors (e.g., BI-2865, ADT-007, RMC-6236, YL-17231) target a broader range of KRAS isoforms, which may be more effective in heterogenous PDAC. Additional approaches involve RNA interference (siRNA therapies such as siG12D-LODER, nanoparticle-based delivery systems, PLGA microparticles, EFTX-G12V, and iExosomes), miRNAs (miR-217, miR-96, miR-873), and modulation of metabolic and autophagy pathways (e.g., devimistat, UBL4A, UAMC-2526). Based on [61,66,67,70,74,80,85,86,89,90,106,108,109,112,114,117,119,125,128,131,176,181,185]. Abbreviations: CypA—Cyclophilin A; PLGA—Poly(lactic-co-glycolic acid); siRNA—Small interfering RNA; miRNA—MicroRNA; KRAS—Kirsten rat sarcoma viral oncogene homolog; PDAC—Pancreatic ductal adenocarcinoma

Automatic matches of the figure's words to Homo sapiens gene names (unchecked): KRAS, IMPACT, ATG4B
